Pathway figure: M6A modification regulates cisplatin resistance in ovarian cancer
Paper: Targeting epigenetic networks to overcome cisplatin resistance in ovarian cancer: from mechanisms to clinical translation. Maoyan Tang, et al. J Ovarian Res. 2026;19(NA). PMC13049884, F7
Possible Homo sapiens genes, matched automatically to the figure's text: PRMT5, TRIM29, RIPK4, RAD51, ALKBH5, STAT3, PIK3R1, PLPP4, IFFO1, HDAC5, YY1

Caption: M6A modification regulates cisplatin resistance in ovarian cancer. The m6A modification affects cisplatin resistance by regulating RNA stability, translation efficiency, or signaling pathways (e.g., Wnt, JAK/STAT)
